Two mechanisms by which miR-200a regulates the activity of Beta-catenin
MicroRNA-200a suppresses the Wnt/β-catenin signaling pathway by interacting with β-catenin. JUAN SU, et al. Int J Oncol. 2012 Apr;40(4):1162-1170. PMC3584589, F9

Two mechanisms by which miR-200a regulates the activity of β-catenin. One mechanism is that miR-200a directly interacts with the 3′ untranslated region of β-catenin, another is that miR-200a up-regulates E-cadherin through down-regulation of its target gene, ZEB1/2, which then influences the activity of Cadherin/Catenin complexes.

Automatic matches of the figure's words to Homo sapiens gene names (unchecked): CDH1, CTNNB1, ZEB2, ZEB1
